EC 1.18.1.2: ferredoxin-NADP+ reductase (BRENDA) (part 5 of 18)
Reaction: 2 reduced ferredoxin + NADP+ + H+ = 2 oxidized ferredoxin + NADPH

Substrates and products (continued):
- oxidized ferredoxin + NADH -> reduced ferredoxin + NAD+ (very slow and inefficient reaction); Pseudomonas aeruginosa [Wang 2007]
- oxidized ferredoxin + NADPH + cytochrome c -> reduced ferredoxin + NADP+ + reduced cytochrome c; Arthrospira platensis, Cyanidium caldarium, Arthrospira platensis IAM M-135, Cyanidium caldarium RK-1 [Morsy 2008]
- oxidized ferredoxin + NADPH + cytochrome c <=> reduced ferredoxin + NADP+ + reduced cytochrome c (assay contains glucose-6-phosphate and glucose-6-phosphate dehydrogenase to recover NADPH); Pseudomonas putida [Yeom 2009b]
- oxidized ferredoxin + NADPH + H+ <=> reduced ferredoxin + NADP+; Anabaena sp., Plasmodium falciparum [Faro 2002, Balconi 2009]
- oxidized ferredoxin + NADPH -> reduced ferredoxin + NADP+; Escherichia coli, Toxoplasma gondii [Jarrett 2002, Pandini 2006]
- oxidized ferredoxin + NADPH <=> reduced ferredoxin + NADP+; Hydrogenobacter thermophilus, Hydrogenobacter thermophilus TK-6 / IAM 12695, Toxoplasma gondii [Ikeda 2009, Singh 2008]
- oxidized ferredoxin + NADPH <=> reduced ferredoxin + NADP+ (ferredoxin is the preferred electron acceptor); Escherichia coli [Wan 2002]
- oxidized ferredoxin I + NADH + H+ -> reduced ferredoxin I + NAD+; Spinacia oleracea [Aliverti 2004]
- oxidized ferredoxin I + NADPH + H+ <=> reduced ferredoxin I + NADP+; Equisetum arvense [Teshima 2003]
- oxidized ferredoxin II + NADPH + H+ <=> reduced ferredoxin II NADP+; Equisetum arvense [Teshima 2003]
- oxidized ferredoxin II mutant D64N + NADPH + H+ <=> reduced ferredoxin II mutant D64N + NADP+; Equisetum arvense [Teshima 2003]
- oxidized ferredoxin II mutant Q39R/S28E + NADPH + H+ <=> reduced ferredoxin mutant Q39R/S28E + NADP+; Equisetum arvense [Teshima 2003]
- oxidized iodonitrotetrazolium violet + NADPH -> reduced iodonitrotetrazolium violet + NADP+; Euglena gracilis [Spano 1987]
- oxidized rubredoxin + NADP+ -> reduced rubredoxin + NADPH (Clostridium pasteurianum rubredoxin); Spinacia oleracea [Przysiecki 1985]
- phenyl-p-benzoquinone + NADPH + cytochrome c -> ? + NADP+ + reduced cytochrome c; Arthrospira platensis, Cyanidium caldarium, Arthrospira platensis IAM M-135, Cyanidium caldarium RK-1 [Morsy 2008]
- plastoquinone + NADPH -> ? + NADP+ (plastoquinones with different length of side chains from spinach, preference for short chain substrate, reaction proceeds via a FMN and a semiquinone intermediate, incorporation of the substrate into sodium cholate micelles is required for activity, micelles structure scheme); Spinacia oleracea [Bojko 2003]
- reduced 2,5-dibromo-3-methyl-6-isopropyl-p-benzoquinone + NADP+ + H+ -> oxidized 2,5-dibromo-3-methyl-6-isopropyl-p-benzoquinone + NADPH; Synechocystis sp. [Szczepaniak 2013]
- reduced 2,6-dichlorophenolindophenol + NADP+ + H+ -> oxidized 2,6-dichlorophenolindophenol + NADPH; Synechocystis sp. PCC 6803, Trichormus variabilis [Alcantara-Sanchez 2017]
- reduced 2,6-dichlorophenolindophenol + NADP+ + H+ <=> oxidized 2,6-dichlorophenolindophenol + NADPH; Agarophyton chilense, Xanthomonas citri pv. citri [Vorphal 2017, Martinez-Julvez 2018]
- reduced 2,6-dichlorophenolindophenol + NADP+ -> oxidized 2,6-dichlorophenolindophenol + NADPH + H+; Anabaena cylindrica [Rowell 1981]
- reduced 2,6-dichlorophenolindophenol + NADP+ <=> oxidized 2,6-dichlorophenolindophenol + NADPH + H+; Mycobacterium tuberculosis [Fischer 2002]
- reduced benzyl viologen + NADP+ + H+ -> oxidized benzyl viologen + NADPH; Pyrococcus furiosus, Pyrococcus furiosus COM1 [Nguyen 2017]
- reduced cytochrome c + NADP+ -> oxidized cytochrome c + NADPH + H+; Bacillus subtilis [Seo 2015b]
- reduced ferredoxin + NAD(P)+ <=> oxidized ferredoxin + NAD(P)H; Chlorobaculum tepidum, Chlorobaculum tepidum CT1512 [Muraki 2008]
- reduced ferredoxin + NAD+ <=> oxidized ferredoxin + NADH (the rate of NADH oxidation by FNR is lower than that with NADPH); Plasmodium falciparum [Kimata-Ariga 2007]
- reduced ferredoxin + NAD+ <=> oxidized ferredoxin + NADH + H+; Spinacia oleracea [Shin 1971]
- reduced ferredoxin + NADP+ -> oxidized ferredoxin + NADPH; Synechococcus sp., Spinacia oleracea, Synechococcus elongatus [Gomez-Lojero 2003, Grzyb 2004, Nakajima 2002]
- reduced ferredoxin + NADP+ -> oxidized ferredoxin + NADPH (ferredoxin-dependent cytochrome c reduction, ferredoxin binding is independent of enzyme methylation status, positively charged residues K83 and K89 are required for activity); Chlamydomonas reinhardtii [Decottignies 2003]
- reduced ferredoxin + NADP+ -> oxidized ferredoxin + NADPH (hydride transfer between FAD and NADP+, highly specific for NADP+ versus NAD+, mechnanism); Anabaena sp. [Hermoso 2002]
- reduced ferredoxin + NADP+ -> oxidized ferredoxin + NADPH (low activity); Mycobacterium tuberculosis [Fischer 2002]
- reduced ferredoxin + NADP+ -> oxidized ferredoxin + NADPH (recombinant ferredoxin I and II, and ferredoxin I mutants, the Fd I Q39R/S28E mutant lacks the Arg39-Glu28 residues being essential for efficient electron transfer between the cofactor and the enzyme); Equisetum arvense [Teshima 2003]
- reduced ferredoxin + NADP+ <=> oxidized ferredoxin + NADPH; Bacillus subtilis, Pisum sativum, Anabaena sp., Escherichia coli, Synechocystis sp., Spinacia oleracea, Zea mays, Capsicum annuum, Trichormus variabilis, Plasmodium falciparum, Pseudomonas aeruginosa, Leptospira interrogans, Pseudomonas putida, Pseudomonas putida KT 2240, Helianthus annuus, Triticum aestivum, Arabidopsis thaliana [Seo 2004, Nogues 2004, Carrillo 2003, Cassan 2005, Karplus 2004, Kimata-Ariga 2007, Milani 2007, Wang 2008, Nascimento 2007, Lee 2007b, Talts 2007, Grzyb 2008, Lintala 2007]
- reduced ferredoxin + NADP+ <=> oxidized ferredoxin + NADPH (NADPH is the reducing agent of FPR in vivo); Pseudomonas aeruginosa [Wang 2007]
- reduced ferredoxin + NADP+ <=> oxidized ferredoxin + NADPH (association of ferredoxin with the enzyme is steered by electrostatic interactions); Cyanophora paradoxa, Chlamydomonas reinhardtii, Escherichia coli, Rhodobacter capsulatus, Azotobacter vinelandii, Anabaena sp., Leptospira interrogans, Anabaena sp. PCC7119 [Ceccarelli 2004]
- reduced ferredoxin + NADP+ <=> oxidized ferredoxin + NADPH (ferredoxin contains a [2Fe2S] cluster and binds to the concave surface of the FAD domain, association of ferredoxin with the enzyme is steered by electrostatic interactions); Spinacia oleracea [Ceccarelli 2004]
- reduced ferredoxin + NADP+ <=> oxidized ferredoxin + NADPH (hydride transfer of the N5 of the FAD isoalloxazine ring to the NADP+ nicotinamide ring, transfer of 2 electrons via the one-electron-carrier ferredoxin); Anabaena sp. [Faro 2002]
- reduced ferredoxin + NADP+ <=> oxidized ferredoxin + NADPH (plant-type ferredoxin contains a [2Fe2S] cluster, enzyme requires ferredoxin, substrate is a bulky protein, enzyme-substrate interactions involve residues R16, K72, K88, K116, E139, R264, K290, and K294, overview); Spinacia oleracea [Medina 2004]
- reduced ferredoxin + NADP+ <=> oxidized ferredoxin + NADPH (plant-type ferredoxin contains a [2Fe2S] cluster, substrate is an acidic, bulky protein, enzyme-substrate interactions involve residues R16, K72, K75, R100, E139, R264, K290, and K294); Anabaena sp. [Medina 2004]
- reduced ferredoxin + NADP+ <=> oxidized ferredoxin + NADPH (reaction is performed in presence of CoA); Hydrogenobacter thermophilus, Hydrogenobacter thermophilus TK-6 / IAM 12695 [Ikeda 2009]
- reduced ferredoxin + NADP+ <=> oxidized ferredoxin + NADPH (release of oxidized ferredoxin is rate-limiting); Spinacia oleracea, Capsicum annuum [Carrillo 2003]
- reduced ferredoxin + NADP+ <=> oxidized ferredoxin + NADPH (structure of the ferredoxin-enzyme complex, ferredoxin binds to the concave region of the FAD domain, overview, release of oxidized ferredoxin is rate-limiting); Zea mays [Carrillo 2003]
- reduced ferredoxin + NADP+ <=> oxidized ferredoxin + NADPH (structure of the ferredoxin-enzyme complex, release of oxidized ferredoxin is rate-limiting); Pisum sativum, Zea mays, Cyanobacteria [Carrillo 2003]
- reduced ferredoxin + NADP+ <=> oxidized ferredoxin + NADPH (substrate is a bulky protein); Escherichia coli, Azotobacter vinelandii [Medina 2004]
- reduced ferredoxin + NADP+ <=> oxidized ferredoxin + NADPH + H+; Arthrospira platensis, Spinacia oleracea, Anabaena cylindrica, Raphanus sativus, Pisum sativum, Escherichia coli, Anabaena sp., Chlamydomonas reinhardtii, Azotobacter vinelandii, Anabaena sp. PCC7119, Toxoplasma gondii [Masaki 1979, Aliverti 1990, Rowell 1981, Morigasaki 1990, Bowsher 1993, Wan 2002, Nogues 2004, Ceccarelli 2004, Faro 2002, Decottignies 2003, Pandini 2006]
- reduced ferredoxin I + NADP+ <=> oxidized ferredoxin I + NADPH; Spinacia oleracea [Aliverti 2004]
- reduced ferredoxin I + NADP+ <=> oxidized ferredoxin I + NADPH + H+; Spinacia oleracea, Equisetum arvense [Aliverti 2004, Teshima 2003]
- reduced ferredoxin II + NADP+ <=> oxidized ferredoxin II + NADPH + H+; Equisetum arvense [Teshima 2003]
- reduced ferricyanide + NADP+ + H+ -> ferrocyanide + NADPH; Synechocystis sp. [Szczepaniak 2013]
- reduced flavodoxin + NADP+ <=> oxidized flavodoxin + NADPH + H+; Pisum sativum, Anabaena sp., Escherichia coli, Rhodobacter capsulatus, Rhodobacter capsulatus 37b4 [Nogues 2004, Ceccarelli 2004, Faro 2002, Bittel 2003, Goni 2008]
- reduced flavodoxin I + NADP+ <=> oxidized flavodoxin I + NADPH + H+; Escherichia coli [Wan 2002]
- reduced flavodoxin II + NADP+ <=> oxidized flavodoxin II + NADPH + H+; Escherichia coli [Wan 2002]
- reduced flavodoxin mutant I59A + NADP+ <=> oxidized flavodoxin mutant I59A + NADPH + H+; Anabaena sp. [Goni 2008]
- reduced flavodoxin mutant I59A/I92A + NADP+ <=> oxidized flavodoxin mutant I59A/I92A + NADPH + H+; Anabaena sp. [Goni 2008]
- reduced flavodoxin mutant I59E + NADP+ <=> oxidized flavodoxin mutant I59E + NADPH + H+; Anabaena sp. [Goni 2008]
- reduced flavodoxin mutant I59E/I92E + NADP+ <=> oxidized flavodoxin mutant I59E/I92E + NADPH + H+; Anabaena sp. [Goni 2008]
- reduced flavodoxin mutant I92A + NADP+ <=> oxidized flavodoxin mutant I92A + NADPH + H+; Anabaena sp. [Goni 2008]
- reduced flavodoxin mutant I92E + NADP+ <=> oxidized flavodoxin mutant I92E + NADPH + H+; Anabaena sp. [Goni 2008]
- reduced flavodoxin mutant W57E + NADP+ <=> oxidized flavodoxin mutant W57E + NADPH + H+; Anabaena sp. [Goni 2008]
- reduced flavodoxin mutant W57K + NADP+ <=> oxidized flavodoxin mutant W57K + NADPH + H+; Anabaena sp. [Goni 2008]
- reduced flavodoxin mutant W57R + NADP+ <=> oxidized flavodoxin mutant W57R + NADPH + H+; Anabaena sp. [Goni 2008]
- reduced iodonitrotetrazolium violet + NADP+ <=> oxidized iodonitrotetrazolium violet + NADPH + H+; Euglena gracilis [Spano 1987]
- tetramethyl-1,4-benzoquinone + NADP+ -> ? + NADPH + H+ (single electron reduction potential -0.26 V); Anabaena sp. [Anusevicius 2005]
- tirapazamine + NADPH + H+ -> 1,2,4-benzotriazin-3-amine + 1-oxo-1lambda5,2,4-benzotriazin-3-amine + NADP+; Plasmodium falciparum [Nemeikaite-Ceniene 2020]

Cofactors:
- no activity with NADH; Raphanus sativus [Morigasaki 1990]
- poor activity with NAD(H); Anabaena sp., Escherichia coli, Spinacia oleracea, Pisum sativum, Zea mays, Rhodobacter capsulatus, Azotobacter vinelandii, Capsicum annuum, Cyanobacteria [Ceccarelli 2004, Carrillo 2003]
- the structure of NfnAB reveals an electron transfer route including the a-FAD, the [2Fe-2S] cluster of NfnA and the b-FAD, and the two [4Fe-4S] clusters of NfnB. Ferredoxin is presumably docked onto NfnB close to the [4Fe-4S] cluster distal to b-FAD. NAD(H) binds to a-FAD and NADP(H) consequently to b-FAD, which is positioned in the center of the NfnAB complex and the site of electron bifurcation. Arg187 is hydrogen-bonded to N5 and O4 of the bifurcating b-FAD and might play a key role in adjusting a low redox potential of the FADH*/FAD pair required for ferredoxin reduction. Proposed mechanism of FAD-coupled electron bifurcation by NfnAB, overview; Thermotoga maritima [Demmer 2015]
- 2Fe-2S-center; Plasmodium falciparum [Kimata-Ariga 2007]
- [2Fe-2S] cluster (iron-sulfur cluster reconstitution after enzyme purification in 100 mM Tris-HCl, pH 7.5, containing 8 mM DTT, 0.01 mM FAD, 2 mM cysteine, and 1.5 mM FeSO4 at room temperature for 1 h under strictly anaerobic conditions. Binding of FAD and the iron-sulfur clusters in the NfnAB complex); Thermotoga maritima [Demmer 2015]
- [2Fe-2S]-center; Pyrococcus furiosus [Nguyen 2017]
- [4Fe-4S] cluster (iron-sulfur cluster reconstitution after enzyme purification in 100 mM Tris-HCl, pH 7.5, containing 8 mM DTT, 0.01 mM FAD, 2 mM cysteine, and 1.5 mM FeSO4 at room temperature for 1 h under strictly anaerobic conditions. The proximal [4Fe-4S] cluster is embedded into a rather hydrophilic pocket, and the irons are ligated to three cysteines (Cys51, Cys90, and Cys96) and Glu117. Binding of FAD and the iron-sulfur clusters in the NfnAB complex); Thermotoga maritima [Demmer 2015]
- [4Fe-4S]-center; Pyrococcus furiosus [Nguyen 2017]
- FAD; Spinacia oleracea, Phaseolus vulgaris, Anabaena sp., Pisum sativum, Bacillus subtilis, Synechococcus sp., Synechocystis sp., Synechococcus elongatus, Plasmodium falciparum, Pseudomonas aeruginosa, Leptospira interrogans, Zea mays, Triticum aestivum, Cryptosporidium parvum, Pseudomonas putida, Chlorobaculum tepidum, Pyrococcus furiosus, Nostoc sp. PCC 7119, Arabidopsis thaliana [Bookjans 1978, Hirasawa 1990, Böhme H. 1978, Walker 1990, Shin M. 1973, Serra 1993, Martinez-Julvez 1996, Seo 2004, Gomez-Lojero 2003, Aliverti 2004, Cassan 2005, Nakajima 2002, Kimata-Ariga 2007, Wang 2008, Nascimento 2007, Kimata-Ariga 2010, Szymanska 2010, Grzyb 2011, Lei 2010, Yeom 2012, Seo 2015a, Seo 2015b, Seo 2016, Shinohara 2017, Nguyen 2017]
- FAD; further papers [Mulo 2017, Koskela 2018, Seo 2014]
- FAD (0.98 mol FAD tightly bound to 1 mol of enzyme); Mycobacterium tuberculosis [Fischer 2002]
- FAD (1 mol FAD per mol of enzyme); Ovis aries, Spinacia oleracea [Yamazaki 1990, Shin 1971]
- FAD (48% FAD semiquinone at the equilibrium, pH 7.0); Anabaena sp. [Anusevicius 2005]
- FAD (BsFNR features two distinct binding domains for FAD and NADPH, binding structure, overview. A unique C-terminal extension covers the re-face of the isoalloxazine moiety of FAD. Tyr50 in the FAD-binding region and His324 in the Cterminal extension stack on the si- and re-faces of the isoalloxazine ring of FAD, respectively); Bacillus subtilis [Komori 2010b]
- FAD (FAD is reduced rapidly and completely when the enzyme reacts with NADPH, while in contrast, addition of NADH results in very slow and inefficient reduction); Pseudomonas aeruginosa [Wang 2007]
- FAD (FNR harbors one molecule of noncovalently bound FAD as a prosthetic group, it functions as an one-to-two electron switch by reduction of FAD to a semiquinone form FADH, followed by another round of reduction to FADH-, and hydride transfer from FADH- to NADP+. The FNR N-terminal domain is involved in FAD binding); Triticum aestivum, Arabidopsis thaliana, Zea mays [Mulo 2010]
- FAD (a-FAD and b-FAD, binding of FAD and the iron-sulfur clusters in the NfnAB complex, overview); Thermotoga maritima [Demmer 2015]
- FAD (and FMN, ratio of FAD to FMN is 7.5 to 1); Synechocystis sp. [Sato 2011]
- FAD (binding and hydride/electron transfer mechanism); Pisum sativum, Anabaena sp. [Nogues 2004]
- FAD (binding domain structure, structure-function relationship); Spinacia oleracea, Pisum sativum, Zea mays, Capsicum annuum, Trichormus variabilis [Karplus 2004]
- FAD (contains 0.46 mol FAD/mol subunit); Sulfurisphaera tokodaii [Yan 2014]
- FAD (contains FAD, the Km for FAD is 0.0429 mM); Escherichia coli [Takeda 2010]
- FAD (dependent on); Anabaena sp. [Peregrina 2010]
- FAD (extended conformation); Cyanophora paradoxa, Chlamydomonas reinhardtii, Rhodobacter capsulatus, Leptospira interrogans [Ceccarelli 2004]
- FAD (extended conformation, interaction via Tyr96, direct electron transfer between FAD and ferredoxin [2Fe2S] center, modeling of conformation of C4alpha polypeptide backbone and FAD); Spinacia oleracea [Ceccarelli 2004]
- FAD (extended conformation, modeling of conformation of C4alpha polypeptide backbone and FAD, binding domain is N-terminal); Anabaena sp. [Ceccarelli 2004]
- FAD (flavin adenine dinucleotide prosthetic group, the FAD prosthetic group is noncovalently bound in the open conformation. The fluorescence intensity of the protein-bound FAD is influenced by its environment. The fluorescence emissions of enzyme mutants Y50G and Y50S enzymes increase six to sevenfold compared with that of free FAD, whereas the fluorescence emission of wild-type and Y50W enzymes is efficiently quenched to below 3% and 9% of that of free FAD. ENzyme residue Tyr50 plays an important role to stabilize the FAD prosthetic group); Bacillus subtilis [Seo 2015b]
- FAD (flavoenzyme); Anabaena sp. [Faro 2002]
- FAD (flavoprotein); Spinacia oleracea, Ovis aries, Euglena gracilis, Trichormus variabilis, Sus scrofa, Rattus norvegicus [Shin 1963, Yamazaki 1990, Spano 1987, Sancho 1988, Gnanaiah 1986, Zanetti 1980b, Pedersen 1978, Shin 1971, Sagara Y.; Watanabe 1999]

References:
[Shin 1963] Shin, M.; Tagawa, K.; Arnon, D.I. Crystallization of ferredoxin-TPN reductase and its role in the photosynthetic apparatus of chloroplasts (1963), J. Biochem., 338, 84-96.
[Masaki 1979] Masaki, R.; Wada, K.; Matsubara, H. Isolation and characterization of two ferredoxin-NADP+ reductases from Spirulina platensis (1979), J. Biochem., 86, 951-962.
[Yamazaki 1990] Yamazaki, M.; Ichikawa, Y. Crystallization and comparative characterization of reduced nicotinamide adenine dinucleotide phosphate-ferredoxin reductase from sheep adrenocortical mitochondria (1990), Comp. Biochem. Physiol. B, 96, 93-100.
[Aliverti 1990] Aliverti, A.; Jansen, T.; Zanetti, G.; Ronchi, S.; Herrmann, R.G.; Curti, B. Expression in Escherichia coli of ferredoxin:NADP+ reductase from spinach. Bacterial synthesis of the holoflavoprotein and of an active enzyme form lacking the first 28 amino acid residues of the sequence (1990), Eur. J. Biochem., 191, 551-555.
[Rowell 1981] Rowell, P.; Diez, J.; Apte, S.K.; Stewart, W.D.P. Molecular heterogeneity of ferredoxin:NADP+ oxidoreductase from the cyanobacterium Anabaena cylindrica (1981), Biochim. Biophys. Acta, 657, 507-516.
[Bookjans 1978] Bookjans, G.; San Pietro, A.; B๖ger, P. Resolution and reconstitution of spinach ferredoxin-NADP+ reductase (1978), Biochem. Biophys. Res. Commun., 80, 759-765.
[Morigasaki 1990] Morigasaki, S.; Takata, K.; Suzuki, T.; Wada, K. Purification and characterization of a ferredoxin-NADP+ oxidoreductase-like enzyme from radish root tissues (1990), Plant Physiol., 93, 896-901.
[Hirasawa 1990] Hirasawa, M.; Chang, K.T.; Knaff, D.B. Characterization of a ferredoxin:NADP+ oxidoreductase from a nonphotosynthetic plant tissue (1990), Arch. Biochem. Biophys., 276, 251-258.
[Spano 1987] Spano, A.J.; Schiff, J.A. Purification, properties, and cellular localization of Euglena ferredoxin-NADP reductase (1987), Biochim. Biophys. Acta, 894, 484-498.
[Sancho 1988] Sancho, J.; Peleato, M.L.; Gomez-Moreno, C.; Edmondson, D.E. Purification and properties of ferredoxin-NADP+ oxidoreductase from the nitrogen-fixing cyanobacteria Anabaena variabilis (1988), Arch. Biochem. Biophys., 260, 200-207.
[Gnanaiah 1986] Gnanaiah, W.; Omdahl, J.L. Isolation and characterization of pig kidney mitochondrial ferredoxin:NADP+ oxidoreductase (1986), J. Biol. Chem., 261, 12649-12654.
[Zanetti 1980b] Zanetti, G.; Curti, B. Ferredoxin-NADP+ oxidoreductase (1980), Methods Enzymol., 69, 250-255.
[Pedersen 1978] Pedersen, J.I.; Godager, H.K. Purification of NADPH-ferredoxin reductase from rat liver mitochondria (1978), Biochim. Biophys. Acta, 525, 28-36.
[Shin 1971] Shin, M. Ferredoxin-NADP reductase from spinach (1971), Methods Enzymol., 23, 440-447.
[Böhme H. 1978] Böhme H. Quantitative determination of ferredoxin, ferredoxin-NADP+ reductase and plastocyanin in spinach chloroplasts (1978), Eur. J. Biochem., 83, 137-141.
[Przysiecki 1985] Przysiecki, C.T.; Bhattacharyya, A.K.; Tollin, G.; Cusanovich, M.A. Kinetics of reduction of clostridium pasteurianum rubredoxin by laser photoreduced spinach ferredoxin:NADP+ reductase and free flavins (1985), J. Biol. Chem., 260, 1452-1458.
[Walker 1990] Walker, M.C.; Pueyo, J.J.; Gomez-Moreno, C.; Tollin, G Comparison of the kinetics of reduction and intramolecular electron transfer in electrostatic and covalent complexes of ferredoxin-NADP+ reductase and flavodoxin from Anabaena PCC 7119 (1990), Arch. Biochem. Biophys., 281, 76-83.
[Shin M. 1973] Shin M. Complex formation by ferredoxin-NADP+ reductase with ferredoxin or NADP+ (1973), Biochim. Biophys. Acta, 292, 13-19.
[Bowsher 1993] Bowsher, C.G.; Dunbar, B.; Emes, M.J. The purification and properties of ferredoxin-NADP+ oxidoreductase from roots of Pisum sativum L. (1993), Protein Expr. Purif., 4, 512-518.
[Serra 1993] Serra, E.C.; Carillo, N.; Krapp, A.R.; Ceccarelli, E.A. One step purification of plant ferredoxin-NADP+ oxidoreductase expressed in Escherichia coli as fusion with glutathione S-transferase (1993), Protein Expr. Purif., 4, 539-546.
[Sagara Y.; Watanabe 1999] Sagara Y.; Watanabe, Y.; Kodama, H.; Aramaki, H. cDNA cloning, overproduction and characterization of rat adrenodoxin reductase (1999), Biochim. Biophys. Acta, 1434, 284-295.
[Martinez-Julvez 1996] Martinez-Julvez, M.; Hurley, J.K.; Tollin, G.; Gomez-Moreno, C.; Fillat M.F. Overexpression in E. coli of the complete petH gene product from Anabaena: purification and properties of a 49 kDa ferredoxin-NADP+ reductase (1996), Biochim. Biophys. Acta, 1297, 200-206.
[Wan 2002] Wan, J.T.; Jarrett, J.T. Electron acceptor specificity of ferredoxin (flavodoxin):NADP+ oxidoreductase from Escherichia coli (2002), Arch. Biochem. Biophys., 406, 116-126.
[Seo 2004] Seo, D.; Kamino, K.; Inoue, K.; Sakurai, H. Purification and characterization of ferredoxin-NADP+ reductase encoded by Bacillus subtilis yumC (2004), Arch. Microbiol., 182, 80-89.
[Gomez-Lojero 2003] Gomez-Lojero, C.; Perez-Gomez, B.; Shen, G.; Schluchter, W.M.; Bryant, D.A. Interaction of ferredoxin:NADP+ oxidoreductase with phycobilisomes and phycobilisome substructures of the cyanobacterium Synechococcus sp. strain PCC 7002 (2003), Biochemistry, 42, 13800-13811.
[Nogues 2004] Nogues, I.; Tejero, J.; Hurley, J.K.; Paladini, D.; Frago, S.; Tollin, G.; Mayhew, S.G.; Gomez-Moreno, C.; Ceccarelli, E.A.; Carrillo, N.; Medina, M. Role of the C-terminal tyrosine of ferredoxin-nicotinamide adenine dinucleotide phosphate reductase in the electron transfer processes with its protein partners ferredoxin and flavodoxin (2004), Biochemistry, 43, 6127-6137.
[Aliverti 2004] Aliverti, A.; Pandini, V.; Zanetti, G. Domain exchange between isoforms of ferredoxin-NADP+ reductase produces a functional enzyme (2004), Biochim. Biophys. Acta, 1696, 93-101.
[Ceccarelli 2004] Ceccarelli, E.A.; Arakaki, A.K.; Cortez, N.; Carrillo, N. Functional plasticity and catalytic efficiency in plant and bacterial ferredoxin-NADP(H) reductases (2004), Biochim. Biophys. Acta, 1698, 155-165.
[Fischer 2002] Fischer, F.; Raimondi, D.; Aliverti, A.; Zanetti, G. Mycobacterium tuberculosis FprA, a novel bacterial NADPH-ferredoxin reductase (2002), Eur. J. Biochem., 269, 3005-3013.
[Faro 2002] Faro, M.; Frago, S.; Mayoral, T.; Hermoso, J.A.; Sanz-Aparicio, J.; Gomez-Moreno, C.; Medina, M. Probing the role of glutamic acid 139 of Anabaena ferredoxin-NADP+ reductase in the interaction with substrates (2002), Eur. J. Biochem., 269, 4938-4947.
[Carrillo 2003] Carrillo, N.; Ceccarelli, E.A. Open questions in ferredoxin-NADP+ reductase catalytic mechanism (2003), Eur. J. Biochem., 270, 1900-1915.
[Jarrett 2002] Jarrett, J.T.; Wan, J.T. Thermal inactivation of reduced ferredoxin (flavodoxin):NADP+ oxidoreductase from Escherichia coli (2002), FEBS Lett., 529, 237-242.
[Teshima 2003] Teshima, K.; Fujita, S.; Hirose, S.; Nishiyama, D.; Kurisu, G.; Kusunoki, M.; Kimata-Ariga, Y.; Hase, T. A ferredoxin Arg-Glu pair important for efficient electron transfer between ferredoxin and ferredoxin-NADP(+) reductase (2003), FEBS Lett., 546, 189-194.
[Bittel 2003] Bittel, C.; Tabares, L.C.; Armesto, M.; Carrillo, N.; Cortez, N. The oxidant-responsive diaphorase of Rhodobacter capsulatus is a ferredoxin (flavodoxin)-NADP(H) reductase (2003), FEBS Lett., 553, 408-412.
[Cassan 2005] Cassan, N.; Lagoutte, B.; Setif, P. Ferredoxin-NADP+ reductase. Kinetics of electron transfer, transient intermediates, and catalytic activities studied by flash-absorption spectroscopy with isolated photosystem I and ferredoxin (2005), J. Biol. Chem., 280, 25960-25972.
[Grzyb 2004] Grzyb, J.; Waloszek, A.; Latowski, D.; Wieckowski, S. Effect of cadmium on ferredoxin:NADP+ oxidoreductase activity (2004), J. Inorg. Biochem., 98, 1338-1346.
[Hermoso 2002] Hermoso, J.A.; Mayoral, T.; Faro, M.; Gomez-Moreno, C.; Sanz-Aparicio, J.; Medina, M. Mechanism of coenzyme recognition and binding revealed by crystal structure analysis of ferredoxin-NADP+ reductase complexed with NADP+ (2002), J. Mol. Biol., 319, 1133-1142.
[Medina 2004] Medina, M.; Gomez-Moreno, C. Interaction of ferredoxin-NADP+ reductase with its substrates: optimal interaction for efficient electron transfer (2004), Photosynth. Res., 79, 113-131.
[Karplus 2004] Karplus, P.A.; Faber, H.R. Structural aspects of plant ferredoxin: NADP(+) oxidoreductases (2004), Photosynth. Res., 81, 303-315.
[Bojko 2003] Bojko, M.; Kruk, J.; Wieckowski, S. Plastoquinones are effectively reduced by ferredoxin:NADP+ oxidoreductase in the presence of sodium cholate micelles. Significance for cyclic electron transport and chlororespiration (2003), Phytochemistry, 64, 1055-1060.
[Nakajima 2002] Nakajima, M.; Sakamoto, T.; Wada, K. The complete purification and characterization of three forms of ferredoxin-NADP+ oxidoreductase from a thermophilic cyanobacterium Synechococcus elongatus (2002), Plant Cell Physiol., 43, 484-493.
[Decottignies 2003] Decottignies, P.; Flesch, V.; Gerard-Hirne, C.; Le Marechal, P. Role of positively charged residues in Chlamydomonas reinhardtii ferredoxin-NADP+-reductase (2003), Plant Physiol. Biochem., 41, 637-642.
[Anusevicius 2005] Anusevicius, Z.; Miseviciene, L.; Medina, M.; Martinez-Julvez, M.; Gomez-Moreno, C.; Cenas, N. FAD semiquinone stability regulates single- and two-electron reduction of quinones by Anabaena PCC7119 ferredoxin:NADP+ reductase and its Glu301Ala mutant (2005), Arch. Biochem. Biophys., 437, 144-150.
[Pandini 2006] Pandini, V.; Caprini, G.; Tedeschi, G.; Seeber, F.; Zanetti, G.; Aliverti, A. Roles of the species-specific subdomain and the N-terminal peptide of Toxoplasma gondii ferredoxin-NADP+ reductase in ferredoxin binding (2006), Biochemistry, 45, 3563-3571.
[Kimata-Ariga 2007] Kimata-Ariga, Y.; Kurisu, G.; Kusunoki, M.; Aoki, S.; Sato, D.; Kobayashi, T.; Kita, K.; Horii, T.; Hase, T. Cloning and characterization of ferredoxin and ferredoxin-NADP+ reductase from human malaria parasite (2007), J. Biochem., 141, 421-428.
[Milani 2007] Milani, M.; Balconi, E.; Aliverti, A.; Mastrangelo, E.; Seeber, F.; Bolognesi, M.; Zanetti, G. Ferredoxin-NADP(+) reductase from Plasmodium falciparum undergoes NADP(+)-dependent dimerization and inactivation: functional and crystallographic analysis (2007), J. Mol. Biol., 367, 501-513.
[Muraki 2008] Muraki, N.; Seo, D.; Shiba, T.; Sakurai, T.; Kurisu, G. Crystallization and preliminary X-ray studies of ferredoxin-NAD(P)+ reductase from Chlorobium tepidum (2008), Acta Crystallogr. Sect. F, 64, 186-189.
[Wang 2007] Wang, A.; Zeng, Y.; Han, H.; Weeratunga, S.; Morgan, B.N.; Moenne-Loccoz, P.; Schoenbrunn, E.; Rivera, M. Biochemical and structural characterization of Pseudomonas aeruginosa Bfd and FPR: ferredoxin NADP+ reductase and not ferredoxin is the redox partner of heme oxygenase under iron-starvation conditions (2007), Biochemistry, 46, 12198-12211.
[Wang 2008] Wang, A.; Rodriguez, J.C.; Han, H.; Schoenbrunn, E.; Rivera, M. X-ray crystallographic and solution state nuclear magnetic resonance spectroscopic investigations of NADP+ binding to ferredoxin NADP reductase from Pseudomonas aeruginosa (2008), Biochemistry, 47, 8080-8093.
[Nascimento 2007] Nascimento, A.S.; Catalano-Dupuy, D.L.; Bernardes, A.; Neto, M.d.e..O.; Santos, M.A.; Ceccarelli, E.A.; Polikarpov, I. Crystal structures of Leptospira interrogans FAD-containing ferredoxin-NADP+ reductase and its complex with NADP+ (2007), BMC Struct. Biol., 7, 69.
[Lee 2007b] Lee, Y.; Yeom, J.; Kang, Y.S.; Kim, J.; Sung, J.S.; Jeon, C.O.; Park, W. Molecular characterization of fprB (ferredoxin-NADP+ reductase) in Pseudomonas putida KT2440 (2007), J. Microbiol. Biotechnol., 17, 1504-1512.
[Talts 2007] Talts, E.; Oja, V.; Raemma, H.; Rasulov, B.; Anijalg, A.; Laisk, A. Dark inactivation of ferredoxin-NADP reductase and cyclic electron flow under far-red light in sunflower leaves (2007), Photosynth. Res., 94, 109-120.
[Grzyb 2008] Grzyb, J.; Malec, P.; Rumak, I.; Garstka, M.; Strzalka, K. Two isoforms of ferredoxin:NADP(+) oxidoreductase from wheat leaves: purification and initial biochemical characterization (2008), Photosynth. Res., 96, 99-112.
[Lintala 2007] Lintala, M.; Allahverdiyeva, Y.; Kidron, H.; Piippo, M.; Battchikova, N.; Suorsa, M.; Rintamaeki, E.; Salminen, T.A.; Aro, E.M.; Mulo, P. Structural and functional characterization of ferredoxin-NADP+-oxidoreductase using knock-out mutants of Arabidopsis (2007), Plant J., 49, 1041-1052.
[Goni 2008] Goni, G.; Serrano, A.; Frago, S.; Hervas, M.; Peregrina, J.R.; De la Rosa, M.A.; Gomez-Moreno, C.; Navarro, J.A.; Medina, M. Flavodoxin-mediated electron transfer from photosystem I to ferredoxin-NADP+ reductase in Anabaena: role of flavodoxin hydrophobic residues in protein-protein interactions (2008), Biochemistry, 47, 1207-1217.
[Balconi 2009] Balconi, E.; Pennati, A.; Crobu, D.; Pandini, V.; Cerutti, R.; Zanetti, G.; Aliverti, A. The ferredoxin-NADP+ reductase/ferredoxin electron transfer system of Plasmodium falciparum (2009), FEBS J., 276, 3825-3836.
[Ikeda 2009] Ikeda, T.; Nakamura, M.; Arai, H.; Ishii, M.; Igarashi, Y. Ferredoxin-NADP reductase from the thermophilic hydrogen-oxidizing bacterium, Hydrogenobacter thermophilus TK-6 (2009), FEMS Microbiol. Lett., 297, 124-130.
[Yeom 2009b] Yeom, J.; Jeon, C.O.; Madsen, E.L.; Park, W. In vitro and in vivo interactions of ferredoxin-NADP+ reductases in Pseudomonas putida (2009), J. Biochem., 145, 481-491.
[Morsy 2008] Morsy, F.; Nakajima, M.; Yoshida, T.; Fujiwara, T.; Sakamoto, T.; Wada, K. Subcellular localization of ferredoxin-NADP+ oxidoreductase in phycobilisome retaining oxygenic photosysnthetic organisms (2008), Photosynth. Res., 95, 73-85.
[Singh 2008] Singh, K.; Bhakuni, V. Toxoplasma gondii ferredoxin-NADP+ reductase: Role of ionic interactions in stabilization of native conformation and structural cooperativity (2008), Proteins, 71, 1879-1888.
[Kimata-Ariga 2010] Kimata-Ariga, Y.; Sakakibara, Y.; Ikegami, T.; Hase, T. Electron transfer of site-specifically cross-linked complexes between ferredoxin and ferredoxin-NADP+ reductase (2010), Biochemistry, 49, 10013-10023.
[Peregrina 2010] Peregrina, J.R.; Sanchez-Azqueta, A.; Herguedas, B.; Martinez-Julvez, M.; Medina, M. Role of specific residues in coenzyme binding, charge-transfer complex formation, and catalysis in Anabaena ferredoxin NADP+-reductase (2010), Biochim. Biophys. Acta, 1797, 1638-1646.
[Mulo 2010] Mulo, P. Chloroplast-targeted ferredoxin-NADP+ oxidoreductase (FNR): Structure, function and location (2010), Biochim. Biophys. Acta, 1807, 927-934.
[Szymanska 2010] Szymanska, R.; Dluzewska, J.; Slesak, I.; Kruk, J. Ferredoxin:NADP+ oxidoreductase bound to cytochrome b6f complex is active in plastoquinone reduction: implications for cyclic electron transport (2010), Physiol. Plant., 141, 289-298.
[Grzyb 2011] Grzyb, J.; Bojko, M.; Waloszek, A.; Strzalka, K. Ferredoxin:NADP+ oxidoreductase as a target of Cd2+ inhibitory action - biochemical studies (2011), Phytochemistry, 72, 14-20.
[Lei 2010] Lei, C.; Rider, S.D.; Wang, C.; Zhang, H.; Tan, X.; Zhu, G. The apicomplexan Cryptosporidium parvum possesses a single mitochondrial-type ferredoxin and ferredoxin:NADP+ reductase system (2010), Protein Sci., 19, 2073-2084.
[Komori 2010b] Komori, H.; Seo, D.; Sakurai, T.; Higuchi, Y. Crystal structure analysis of Bacillus subtilis ferredoxin-NADP+ oxidoreductase and the structural basis for its substrate selectivity (2010), Protein Sci., 19, 2279-2290.
[Takeda 2010] Takeda, K.; Sato, J.; Goto, K.; Fujita, T.; Watanabe, T.; Abo, M.; Yoshimura, E.; Nakagawa, J.; Abe, A.; Kawasaki, S.; Niimura, Y. Escherichia coli ferredoxin-NADP+ reductase and oxygen-insensitive nitroreductase are capable of functioning as ferric reductase and of driving the Fenton reaction (2010), Biometals, 23, 727-737.
[Sato 2011] Sato, J.; Takeda, K.; Nishiyama, R.; Watanabe, T.; Abo, M.; Yoshimura, E.; Nakagawa, J.; Abe, A.; Kawasaki, S.; Niimura, Y. Synechocystis ferredoxin-NADP+ oxidoreductase is capable of functioning as ferric reductase and of driving the Fenton reaction in the absence or presence of free flavin (2011), Biometals, 24, 311-321.
[Yan 2014] Yan, Z.; Nam, Y.W.; Fushinobu, S.; Wakagi, T. Sulfolobus tokodaii ST2133 is characterized as a thioredoxin reductase-like ferredoxin:NADP+ oxidoreductase (2014), Extremophiles, 18, 99-110.
[Yeom 2012] Yeom, J.; Park, W. Biochemical characterization of ferredoxin-NADP(+) reductase interaction with flavodoxin in Pseudomonas putida (2012), BMB Rep., 45, 476-481.
[Seo 2015a] Seo, D.; Naito, H.; Nishimura, E.; Sakurai, T. Replacement of Tyr50 stacked on the si-face of the isoalloxazine ring of the flavin adenine dinucleotide prosthetic group modulates Bacillus subtilis ferredoxin-NADP+ oxidoreductase activity toward NADPH (2015), Photosynth. Res., 125, 321-328.
[Demmer 2015] Demmer, J.K.; Huang, H.; Wang, S.; Demmer, U.; Thauer, R.K.; Ermler, U. Insights into flavin-based electron bifurcation via the NADH-dependent reduced ferredoxin NADP oxidoreductase structure (2015), J. Biol. Chem., 290, 21985-21995 .
[Szczepaniak 2013] Szczepaniak, K.; Worch, R.; Grzyb, J. Ferredoxin NADP+ oxidoreductase in junction with CdSe/ZnS quantum dots Characteristics of an enzymatically active nanohybrid (2013), J. Phys. Condens. Matter, 25, 194162 .
[Seo 2015b] Seo, D.; Naito, H.; Nishimura, E.; Sakurai, T. Replacement of Tyr50 stacked on the si-face of the isoalloxazine ring of the flavin adenine dinucleotide prosthetic group modulates Bacillus subtilis ferredoxin-NADP+ oxidoreductase activity toward NADPH (2015), Photosynth. Res., 125, 321-328 .
[Seo 2016] Seo, D.; Kitashima, M.; Sakurai, T.; Inoue, K. Kinetics of NADP+/NADPH reduction-oxidation catalyzed by the ferredoxin-NAD(P)+ reductase from the green sulfur bacterium Chlorobaculum tepidum (2016), Photosynth. Res., 130, 479-489 .
[Shinohara 2017] Shinohara, F.; Kurisu, G.; Hanke, G.; Bowsher, C.; Hase, T.; Kimata-Ariga, Y. Structural basis for the isotype-specific interactions of ferredoxin and ferredoxin NADP+ oxidoreductase an evolutionary switch between photosynthetic and heterotrophic assimilation (2017), Photosynth. Res., 134, 281-289 .
[Vorphal 2017] Vorphal, M.A.; Bruna, C.; Wandersleben, T.; Dagnino-Leone, J.; Lobos-Gonzalez, F.; Uribe, E.; Martinez-Oyanedel, J.; Bunster, M. Molecular and functional characterization of ferredoxin NADP(H) oxidoreductase from Gracilaria chilensis and its complex with ferredoxin (2017), Biol. Res., 50, 39 .
[Alcantara-Sanchez 2017] Alcantara-Sanchez, F.; Leyva-Castillo, L.E.; Chagolla-Lopez, A.; Gonzalez de la Vara, L.; Gomez-Lojero, C. Distribution of isoforms of ferredoxin-NADP+ reductase (FNR) in cyanobacteria in two growth conditions (2017), Int. J. Biochem. Cell Biol., 85, 123-134 .
[Nguyen 2017] Nguyen, D.M.N.; Schut, G.J.; Zadvornyy, O.A.; Tokmina-Lukaszewska, M.; Poudel, S.; Lipscomb, G.L.; Adams, L.A.; Dinsmore, J.T.; Nixon, W.J.; Boyd, E.S.; Bothner, B.; Peters, J.W.; Adams, M.W.W. Two functionally distinct NADP+-dependent ferredoxin oxidoreductases maintain the primary redox balance of Pyrococcus furiosus (2017), J. Biol. Chem., 292, 14603-14616 .
[Martinez-Julvez 2018] Martinez-Julvez, M.; Goñi, G.; Perez-Amigot, D.; Laplaza, R.; Ionescu, I.; Petrocelli, S.; Tondo, M.; Sancho, J.; Orellano, E.; Medina, M. Identification of inhibitors targeting ferredoxin-NADP+ reductase from the Xanthomonas citri subsp. citri phytopathogenic bacteria (2018), Molecules, 23, E19 .
[Mulo 2017] Mulo, P.; Medina, M. Interaction and electron transfer between ferredoxin-NADP+ oxidoreductase and its partners structural, functional, and physiological implications (2017), Photosynth. Res., 134, 265-280 .
[Koskela 2018] Koskela, M.M.; Dahlstroem, K.M.; Goni, G.; Lehtimaeki, N.; Nurmi, M.; Velazquez-Campoy, A.; Hanke, G.; Boelter, B.; Salminen, T.A.; Medina, M.; Mulo, P. Arabidopsis FNRL protein is an NADPH-dependent chloroplast oxidoreductase resembling bacterial ferredoxin-NADP+ reductases (2018), Physiol. Plant., 162, 177-190 .
[Seo 2014] Seo, D.; Asano, T.; Komori, H.; Sakurai, T. Role of the C-terminal extension stacked on the re-face of the isoalloxazine ring moiety of the flavin adenine dinucleotide prosthetic group in ferredoxin-NADP+ oxidoreductase from Bacillus subtilis (2014), Plant Physiol. Biochem., 81, 143-148 .
[Nemeikaite-Ceniene 2020] Nemeikaite-Ceniene, A.; Sarlauskas, J.; Miseviciene, L.; Maroziene, A.; Jonusiene, V.; Lesanavicius, M.; Cenas, N. Aerobic cytotoxicity of aromatic N-oxides the role of NAD(P)H quinone oxidoreductase (NQO1) (2020), Int. J. Mol. Sci., 21, 8754 .